Interactions between autophagy and immunity in response to viral infection
Interactions between Autophagy and DNA Viruses. Hai-chang Yin, et al. Viruses. 2019 Sep;11(9):776. PMC6784137, F4

Interactions between autophagy and immunity in response to viral infection. ① Herpes simplex virus type 1 (HSV-1) adsorbs onto the cell surface and triggers the recruitment of the myeloid differentiation factor 88 (MyD88) adapter protein through Toll-like receptor 2 (TLR2) and TLR9, resulting in the activation of autophagy in human acute myeloid leukemia (THP-1) cells. ② M11 binds to autophagy-related genes (ATG) to inhibit autophagy, viral-induced systemic inflammation, and interferon (IFN)-γ production in T cells. ③ It has been demonstrated that lysosomal-dependent Beclin-2 reduces viral G-protein coupled receptor (GPCR) levels and viral GPCR-induced IL-6 signaling. ④ The murine cytomegalovirus (MCMV) protein M45 binds to NF-κB kinase subunit gamma (NEMO/IKKγ) and is delivered to autophagosomes and transported to lysosomes for degradation, resulting in attenuation of the host inflammatory response. ⑤ Plasmacytoid dendritic cells (DCs) infected with Epstein–Barr virus (EBV) release type I IFNs in response to TLR activation and autophagy. ⑥ HSV-2 infectious cell culture protein 10 (ICP10) is delivered to the autophagosome/lysosomal degradation pathway, thereby significantly increasing major histocompatibility complex (MHC) class I and class II antigen presentation. ⑦ HSV-1 ICP34.5 and its Beclin-binding domain suppress DC autophagy and increase MHC class II presentation capacity.⑧ ICP34.5-mediated autophagy inhibits the presentation of endogenous viral antigens to MHC class I molecules in primary DCs.

Candidate Homo sapiens genes, from OCR of the figure and alias matching: MYD88, ELL, CD4
